Ppp6c (MGI:MGI:1915107)
Organism: Mus musculus
Type: Gene Ontology causal activity model

Annotated activities:
- Ppp6c acts causally upstream of or within protein dephosphorylation [PMID 16769727]
- Ppp6c has protein serine/threonine phosphatase activity [PMID 16769727]
Other statements:
- Ppp6c (located in cytosol) [PMID 16769727]